Kinetic measurements of one enzymatic reaction
Salmonella typhimurium: cysteine synthase (EC 2.5.1.47).
  forward direction; rate law Ping Pong Bi Bi with competitive substrate inhibition for both substrates; recombinant; Km(O-Acetyl-L-serine) 0.00019 ± 8e-05 M, Km(5-Mercapto-2-nitrobenzoate) 0.00043 ± 9e-05 M, kcat 8 ± 2 s^-1, concentration(5-Mercapto-2-nitrobenzoate) 2e-05 to 0.001 M, Ki(O-Acetyl-L-serine) 0.051 ± 0.004 M, concentration(O-Acetyl-L-serine) 0.0001 to 0.1 M, kcat/Km(O-Acetyl-L-serine) 4.1e+04 ± 1.9e+04 M^-1 s^-1, kcat/Km(5-Mercapto-2-nitrobenzoate) 1.8e+04 ± 1000 M^-1 s^-1
  forward direction; rate law Ping Pong Bi Bi with competitive substrate inhibition for both substrates; recombinant; kcat/Km(5-Mercapto-2-nitrobenzoate) 950 ± 55 M^-1 s^-1, kcat 0.56 ± 0.08 s^-1, Km(5-Mercapto-2-nitrobenzoate) 0.0006 ± 0.0001 M, kcat/Km(O-Acetyl-L-serine) 37 ± 5 M^-1 s^-1, Ki(O-Acetyl-L-serine) 0.067 ± 0.015 M, concentration(O-Acetyl-L-serine) 0.001 to 0.1 M, Ki(5-Mercapto-2-nitrobenzoate) 0.00041 ± 0.00016 M, Km(O-Acetyl-L-serine) 0.015 ± 0.003 M, concentration(5-Mercapto-2-nitrobenzoate) 5e-05 to 0.0004 M
  forward direction; rate law Noncompetitive inhibition; recombinant; pH 7, 25 °C; Km(O-Acetyl-L-serine) 0.00019 ± 8e-05 M, Ki(Maleate) 0.026 ± 0.005 M, Ki(Maleate) 0.082 ± 0.011 M, concentration(5-Mercapto-2-nitrobenzoate) 0.00015 M, kcat 8 ± 2 s^-1
  forward direction; rate law Competitive product inhibition; recombinant; pH 7, 25 °C; kcat 8 ± 2 s^-1, Km(5-Mercapto-2-nitrobenzoate) 0.00043 ± 9e-05 M, Ki(Acetate) 0.073 ± 0.004 M
Salmonella typhimurium: cysteine synthase (EC 2.5.1.47), cysK (P0A1E3). Source: Kinetic mechanisms of the A and B isozymes of O-acetylserine sulfhydrylase from Salmonella typhimurium LT-2 using the natural and alternative reactants (PMID 8518286).
  forward direction; rate law Noncompetitve product inhibition (S-parabolic); recombinant; pH 7, 25 °C; kcat 0.56 ± 0.08 s^-1, Ki(Acetate) 0.095 ± 0.013 M, Ki(Acetate) 0.055 ± 0.008 M, Km(O-Acetyl-L-serine) 0.015 ± 0.003 M, Ki(Acetate) 0.088 ± 0.005 M
  forward direction; rate law Competitive product inhibition; recombinant; pH 7, 25 °C; kcat 0.56 ± 0.08 s^-1, Km(5-Mercapto-2-nitrobenzoate) 0.0006 ± 0.0001 M, Ki(Acetate) 0.03 ± 0.003 M
  forward direction; inhibited by Thiocyanate; rate law Noncompetitive inhibition; recombinant; pH 7, 25 °C; kcat 0.56 ± 0.08 s^-1, concentration(5-Mercapto-2-nitrobenzoate) 5e-05 M, Km(O-Acetyl-L-serine) 0.015 ± 0.003 M, Ki(Thiocyanate) 0.00013 ± 1e-05 M, Ki(Thiocyanate) 0.00058 ± 5e-05 M
  forward direction; inhibited by Thiocyanate; rate law Noncompetitive inhibition; recombinant; pH 7, 25 °C; Km(5-Mercapto-2-nitrobenzoate) 0.0006 ± 0.0001 M, kcat 0.56 ± 0.08 s^-1, concentration(O-Acetyl-L-serine) 0.002 M, Ki(Thiocyanate) 0.00028 ± 8e-05 M, Ki(Thiocyanate) 0.0003 ± 0.0001 M
Salmonella typhimurium: cysteine synthase (EC 2.5.1.47), cysM (P29848). Source: Kinetic mechanisms of the A and B isozymes of O-acetylserine sulfhydrylase from Salmonella typhimurium LT-2 using the natural and alternative reactants (PMID 8518286).
  forward direction; inhibited by Maleate; rate law Noncompetitive inhibition; recombinant; pH 7, 25 °C; Ki(Maleate) 0.064 ± 0.008 M, concentration(O-Acetyl-L-serine) 0.0002 M, Km(5-Mercapto-2-nitrobenzoate) 0.00043 ± 9e-05 M, Ki(Maleate) 0.017 ± 0.004 M, kcat 8 ± 2 s^-1
  forward direction; inhibited by Thiocyanate; rate law Uncompetitive inhibition; recombinant; pH 7, 25 °C; concentration(5-Mercapto-2-nitrobenzoate) 5e-05 M, Ki(Thiocyanate) 1.25e-05 ± 4e-07 M, kcat 8 ± 2 s^-1, Km(O-Acetyl-L-serine) 0.00019 ± 8e-05 M
  forward direction; inhibited by Thiocyanate; rate law Competitive inhibition; recombinant; pH 7, 25 °C; Km(5-Mercapto-2-nitrobenzoate) 0.00043 ± 9e-05 M, concentration(O-Acetyl-L-serine) 0.0002 M, Ki(Thiocyanate) 1.4e-05 ± 1e-06 M, kcat 8 ± 2 s^-1
  forward direction; rate law Noncompetitve product inhibition (S-parabolic); recombinant; pH 7, 25 °C; kcat 8 ± 2 s^-1, Km(O-Acetyl-L-serine) 0.00019 ± 8e-05 M, Ki(Acetate) 0.3 ± 0.1 M, Ki(Acetate) 0.06 ± 0.001 M, Ki(Acetate) 0.03 ± 0.01 M

Reaction: O-Acetyl-L-serine + 5-Mercapto-2-nitrobenzoate <-> Acetate + S-(3-Carboxy-4-nitrophenyl)-L-cysteine (SABIO-RK)